Environmental, genetic, and signaling factors contributing to eosinophilic esophagitis and esophageal cancer
Immune Functions of the Esophagus. Mark Rochman, et al. J Allergy Clin Immunol. 2026 Feb;157(2). PMC12805589, F3

This schematic illustrates the multifactorial contributors to eosinophilic esophagitis (EoE) and esophageal cancer. Environmental exposures, including allergens, nutrition, detergents, particulate matter, and drug use during pregnancy and infancy, interact with genetic predispositions, such as GWAS-identified loci (e.g., CAPN14, TSLP, EMSY, STAT6, LRRC32, CLEC16A, epidermal differentiation complex [EDC] genes) and Mendelian diseases (e.g., severe atopy syndrome, Netherton syndrome, PTEN hamartoma tumor syndrome, hyper-IgE syndrome, Erbin deficiency). These factors converge on key signaling pathways, including TGF-β, IL-13, NF-κB, HIF1A, and others, shaping disease susceptibility and progression. Additional influences, such as delivery method, breastfeeding, neonatal intensive care unit (NICU) admission, and lifestyle factors (e.g., smoking, alcohol, obesity, proton pump inhibitor [PPI] exposure), are also depicted

Text mining of the figure suggests these Homo sapiens genes: CAPN14, TSLP, EMSY, PTEN, STAT6, LRRC32, ERBIN, CLEC16A, HIF1A
